COPS8: pathway-derived functional interactions
Reactome functional interaction network. Organism: Homo sapiens.

- COPS8 acts on [catalysis, same complex] CUL4A, CUL4B, DDB1, DDB2, ERCC8, RBX1.
- COPS8 acts on [catalysis] ANKRD9, ASB1, ASB10, ASB11, ASB12, ASB13, ASB14, ASB15, ASB16, ASB17, ASB18, ASB2, ASB3, ASB4, ASB5, ASB6, ASB7, ASB8, ASB9, BTBD1, BTBD6, BTRC, CCDC22, CCNF, CISH, COMMD1, COP1, CUL1, CUL2, CUL3, CUL5, DCAF10, DCAF11, DCAF13, DCAF16, DCAF17, DCAF4, DCAF5, DCAF6, DCAF7, DCAF8, DCUN1D1, DDA1, DTL, ELOB, ELOC, FBXL12, FBXL13, FBXL14, FBXL15, FBXL16, FBXL18, FBXL19, FBXL20, FBXL21P, FBXL22, FBXL3, FBXL4, FBXL5, FBXL7, FBXL8, FBXO10, FBXO11, FBXO15, FBXO17, FBXO2, FBXO21, FBXO22, FBXO27, FBXO30, FBXO31, FBXO32, FBXO4, FBXO40, FBXO41, FBXO44, FBXO6, FBXO7, FBXO9, FBXW10, FBXW11, FBXW12, FBXW2, FBXW4, FBXW5, FBXW7, FBXW8, FBXW9, FEM1A, FEM1B, FEM1C, GAN, KBTBD13, KBTBD6, KBTBD7, KBTBD8, KCTD6, KCTD7, KEAP1, KLHL11, KLHL13, KLHL2, KLHL20, KLHL21, KLHL22, KLHL25, KLHL3, KLHL41, KLHL42, KLHL5, KLHL9, LMO7, LRR1, LRRC41, NEURL2, RBBP5, RBBP7, RNF7, SKP1, SKP2, SOCS2, SOCS3, SOCS5, SOCS6, SPSB1, SPSB2, SPSB3, SPSB4, TULP4, VHL, WDR5, WDTC1, WSB1, WSB2, ZBTB16.
- COPS8 is acted on by [activation] ACTB, ACTL6A, ACTR5, ACTR8, INO80, INO80B, INO80C, INO80D, INO80E, MCRS1, NFRKB, RUVBL1, TFPT, YY1.
- COPS8 is functionally linked, without direction, to [same complex, shared input] STON2, TOR1A.
- COPS8 is functionally linked, without direction, to [same complex] COPS2, COPS3, COPS4, COPS5, COPS6, COPS7A, COPS7B, GPS1.
- COPS8 is functionally linked, without direction, to [shared input] CCNH, CDK7, CETN2, ERCC2, ERCC3, ERCC6, GTF2H1, GTF2H2, GTF2H3, GTF2H4, GTF2H5, MNAT1, POLR2A, POLR2B, POLR2C, POLR2D, POLR2E, POLR2F, POLR2G, POLR2H, POLR2I, POLR2J, POLR2K, POLR2L, RAD23B, XPC.